ZDB-PUB-190516-22 ninj1 Drer
Organism: Danio rerio
Type: Gene Ontology causal activity model
Gene products: ninj1

Activities:
1. activity of ninj1 [mutant phenotype: PMID 31091274]
   is causally upstream of or within heart development [mutant phenotype: PMID 31091274]
2. activity of ninj1 [mutant phenotype: PMID 31091274]
   is causally upstream of or within skeletal muscle tissue development [mutant phenotype: PMID 31091274]